mmu-miR-669k-3p
Mus musculus, miRTarBase

Content: experimentally tested microRNA to target interactions; genes are those of the organism named

Weak evidence from HITS-CLIP, PMID 19536157 (3):
Cdk12, Abca6, Ms4a4c

Weak evidence from HITS-CLIP, PMID 21258322 (6):
- Ccdc127 (coiled-coil domain containing 127)
- Csnk1e (casein kinase 1, epsilon)
- Golga7b (golgin A7B)
- Ikzf2 (IKAROS family zinc finger 2)
- Nhsl2 (NHS like 2)
- Ubtf (upstream binding transcription factor, RNA polymerase I)

Weak evidence from HITS-CLIP, PMID 23142080 (3):
Rnf6, Slamf1, Tnrc6b

Weak evidence from HITS-CLIP, PMID 23597149 (2):
- Slc25a16 (solute carrier family 25 (mitochondrial carrier, Graves disease autoantigen), member 16)
- Gm5464 (predicted gene 5464)

Weak evidence from HITS-CLIP, PMID 25083871 (18):
- Ccdc169 (coiled-coil domain containing 169)
- Ccdc82 (coiled-coil domain containing 82)
- Cysltr1 (cysteinyl leukotriene receptor 1)
- Dnm3 (dynamin 3)
- Ell2 (elongation factor for RNA polymerase II 2)
- Fndc1 (fibronectin type III domain containing 1)
- Hspa1b (heat shock protein family A (Hsp70) member 1B)
- Iws1 (IWS1, SUPT6 interacting protein)
- Lclat1 (lysocardiolipin acyltransferase 1)
- N4bp2l2 (NEDD4 binding protein 2-like 2)
- P4ha3 (procollagen-proline, 2-oxoglutarate 4-dioxygenase (proline 4-hydroxylase), alpha polypeptide III)
- Rsbn1 (rosbin, round spermatid basic protein 1)
- Srgap3 (SLIT-ROBO Rho GTPase activating protein 3)
- Tbc1d24 (TBC1 domain family, member 24)
- Wnt7a (WNT family member 7A)
- Xk (X-linked Kx blood group antigen, Kell and VPS13A binding protein)
- Zfp46 (zinc finger protein 46)
- Zfp74 (zinc finger protein 74)
